ericin S biosynthetic gene cluster from Bacillus subtilis (MIBiG BGC0000511)

Organism: Bacillus subtilis (NCBI taxon 1423)
Biosynthetic class: ribosomal, RiPP (RiPP type Lanthipeptide)
Locus: AF233755.1. Evidence linking the locus to the compound: Heterologous expression; Gene expression correlated with compound production
Annotation: completeness complete, quality questionable.

Compounds
- ericin S: C149H224N40O38S5, 3341.5429 Da; SMILES NC(CC1=CNC2=C1C=CC=C2)C(NC(CCCCN)C(NC(CSCC(C(NC(C5C)C(N4C(C(NC([H])C(NC(CS5)C(NC(C(C)C)C(NC(C6C)C(NC([H])C(NC(C(C)C)C(NC(CC(C)C)C(NC(CCC(N)=O)C(NC(C(NC(CS6)C(NC(CC7=CC=CC=C7)C(NC(CC(C)C)C(NC(CCC(N)=O)C(NC(C8C)C(NC(C(CC)C)C(NC(C9C)C(NC(CS8)C(NC(CC(N)=O)C(NC(CS9)C(NC(CC%10=CNC=N%10)C(NC(C(CC)C)C(NC(C(NC(CCCCN)C(O)=O)=O)=C)=O)=O)=O)=O)=O)=O)=O)=O)=O)=O)=O)=O)=O)=CC)=O)=O)=O)=O)=O)=O)=O)=O)=O)CCC4)=O)=O)NC3=O)C(NC(CCC(O)=O)C(NC(C(NC3C(C)C)=O)=C)=O)=O)=O)=O; bioactivity: antibacterial, signalling

Genes, in cluster order
- proZ_opuBD (AAL15578.1): ProZ/OpuBD
- eriB (AAL15564.1): putative SpaB. predicted role: biosynthetic; domains Lant_dehydr_N, Lanthipeptide_LanB_RRE, Lant_dehydr_C
- eriT (AAL15565.1): putative SpaT. predicted role: transport
- eriC (AAL15566.1): putative SpaT. predicted role: biosynthetic; domains LANC_like
- eriSa (AAL15567.1): lantibiotic ericin Sa. predicted role: biosynthetic, additional; domains TIGR03731, mature_a
- AAL15568.1: unknown protein. predicted role: biosynthetic; domains LANC_like
- eriSb (AAL15569.1): unknown. predicted role: biosynthetic, additional; domains TIGR03731, mature_a
- eriI (AAL15570.1): putative SpaI
- eriF (AAL15571.1): putative SpaF. predicted role: transport
- eriE (AAL15572.1): putative SpaE
- eriG (AAL15575.1): putative SpaG
- eriR (AAL15573.1): putative response regulator. predicted role: regulatory
- eriK (AAL15574.1): putative histidine kinase. predicted role: regulatory
- pseudo12923_13031
- AAL15576.1: unknown. predicted role: regulatory
- AAL15577.1: unknown

References: PMID 11872722, PMID 25381239